Pathway figure: Chk’ing p53-deficient breast cancers
Paper: Chk’ing p53-deficient breast cancers. David W. Schoppy, et al. J Clin Invest. 2012 Apr 2;122(4):1202-1205. PMC3314482, F1
Candidate Homo sapiens genes, from OCR of the figure and alias matching: ATR, ATM, CDK2, NOG

Caption: (A) Checkpoint short circuit. Loss of control of both the G2-M and G1-S checkpoints through ATR/Chk1 pathway inhibition and p53 loss, respectively, leads to increased damage through reiterative cycles into S phase and through mitosis, ultimately resulting in cell death. (B) Oncogenic stress. Oncogenic stress produces an increased reliance on the ATR/Chk1 pathway to prevent replication fork collapse into DNA double-strand breaks. Synergistic increases in DNA damage following ATR/Chk1 inhibition in oncogene-transformed cells are generated within individual cell cycles (–).
